iCstr1197FB23 (BioModels MODEL2304270003): Butanoate metabolism
Organism: Corynebacterium striatum
15 reactions and 18 genes.

- 4-Aminobutanoate + 2-Oxoglutarate -> L-Glutamate + Succinic semialdehyde in the default. 4-aminobutyrate transaminase (EC 2.6.1.19), encoded by I6J27_12780.
- H2O + NAD+ + Succinic semialdehyde -> 2 H+ + NADH + Succinate in the default. Succinate-semialdehyde dehydrogenase (NAD) (EC 1.2.1.16, 1.2.1.24), encoded by I6J27_11285 or I6J27_12765 or I6J27_12775 or I6J27_03485.
- Acetoacetate + Succinyl-CoA <-> Acetoacetyl-CoA + Succinate in the default. 3-oxoacid CoA-transferase (Succinyl-CoA: acetoacetate) (EC 2.8.3.5), no gene assigned.
- 2 Acetyl-CoA <-> Acetoacetyl-CoA + CoA in the default. Acetyl-CoA C-acetyltransferase (EC 2.3.1.9), encoded by I6J27_13075 or I6J27_03700.
- Acetoacetyl-CoA + H+ + NADH <-> (S)-3-Hydroxybutanoyl-CoA + NAD+ in the default. 3-hydroxyacyl-CoA dehydrogenase (acetoacetyl-CoA) (EC 1.1.1.35), encoded by I6J27_03690.
- (S)-3-Hydroxybutanoyl-CoA <-> Crotonoyl-CoA + H2O in the default. 3-hydroxyacyl-CoA dehydratase (3-hydroxybutanoyl-CoA) (EC 4.2.1.150, 4.2.1.17, 4.2.1.55), encoded by I6J27_03695 or I6J27_03705.
- (S)-3-Hydroxybutanoyl-CoA + NAD+ -> Acetoacetyl-CoA + H+ + NADH in the default. 3-hydroxyacyl-CoA dehydrogenase (acetoacetyl-CoA) (EC 1.1.1.35), encoded by I6J27_03690.
- Acetate + Succinyl-CoA <-> Acetyl-CoA + Succinate in the default. Succinyl-CoA:acetate CoA transferase (EC 2.8.3.18), encoded by I6J27_05325.
- H2O + NADP+ + Succinic semialdehyde -> 2 H+ + NADPH + Succinate in the default. Succinate-semialdehyde dehydrogenase (NADP) (EC 1.2.1.16, 1.2.1.79), encoded by I6J27_11285 or I6J27_12765 or I6J27_12775 or I6J27_03485.
- H+ + NADPH + Succinyl-CoA <-> CoA + NADP+ + Succinic semialdehyde in the default. Succinyl-coA reductase (NADPH) (EC 1.2.1.76), encoded by I6J27_03485.
- H+ + 2 Pyruvate -> (S)-2-Acetolactate + CO2 in the default. Acetolactate synthase (EC 2.2.1.6), encoded by I6J27_12730 or (I6J27_10370 and I6J27_10375).
- (S)-2-Acetolactate + H+ -> R Acetoin + CO2 in the default. Acetolactate decarboxylase (EC 4.1.1.5), encoded by I6J27_13170.
- R Acetoin + NAD+ -> Diacetyl + H+ + NADH in the default. Acetoin dehydrogenase (EC 1.1.1.303), encoded by I6J27_01140.
- Butanoyl-CoA + FAD -> Crotonoyl-CoA + FADH2 + 2 H+ in the default. Acyl-CoA dehydrogenase (butanoyl-CoA) (EC 1.3.3.6, 1.3.8.1, 1.3.8.7, 1.3.99.-, 1.3.99.3), no gene assigned.
- CoA + Pyruvate -> Acetyl-CoA + Formate in the default. Pyruvate formate lyase (EC 2.3.1.54), encoded by I6J27_05630 or I6J27_05640 or (I6J27_05630 and I6J27_05640).

Genes: I6J27_12780, I6J27_13075, I6J27_03700, I6J27_13170, I6J27_12730, I6J27_10370, I6J27_10375, I6J27_01140, I6J27_03695, I6J27_03705, I6J27_03690, I6J27_05630, I6J27_05640, I6J27_11285, I6J27_12765, I6J27_12775, I6J27_03485, I6J27_05325